Organism: Homo sapiens

Complexes listed under this subunit:
1. [this subunit] x2 [PDB; PDB:4bbq]

Subunit: KDM2A